Kinetic measurements of one enzymatic reaction
Bacillus subtilis: DNA-directed DNA polymerase (EC 2.7.7.7), polC (P13267). Source: Inhibition of Bacillus subtilis deoxyribonucleic acid polymerase III by phenylhydrazinopyrimidines. Demonstration of a drug-induced deoxyribonucleic acid-enzyme complex (PMID 803493).
  - forward direction; inhibited by 6-(p-Hydroxyphenylhydrazino)uracil; rate law Competitive inhibition; pH 7.6, 30 °C; concentration(dGTP) 0 to 0.0001 M, concentration(unknown compound) 1.333e-05 katal l^-1, Km(dGTP) 6e-07 M, Ki(6-(p-Hydroxyphenylhydrazino)uracil) 6e-07 M, concentration(6-(p-Hydroxyphenylhydrazino)uracil) 0 to 0.0001 M
  - forward direction; inhibited by 6-(p-Hydroxyphenylhydrazino)uracil
Bacteriophage RB69: DNA-directed DNA polymerase (EC 2.7.7.7). Source: Base selectivity is impaired by mutants that perturb hydrogen bonding networks in the RB69 DNA polymerase active site (PMID 15736944).
  - forward direction; rate law Michaelis-Menten; pH 7.5, 25 °C; Km(dGTP) 0.0095 ± 0.0016 M, concentration(unknown compound) 3e-07 M, concentration(dGTP) 0 to 0.001 M, kcat 0.1 ± 0.02 s^-1, kcat/Km(dGTP) 11 M^-1 s^-1, concentration(DNA) 1e-06 M
  - forward direction
Bacteriophage RB69: DNA-directed DNA polymerase (EC 2.7.7.7), 43 (Q38087). Source: Steady-State Kinetic Characterization of RB69 DNA Polymerase Mutants That Affect dNTP Incorporation (PMID 10387055).
  - forward direction
  values for mutant D222A/D327A, pH 8.8, 30.0 °C: Km(dGTP) 1.7e-07 M, kcat(dGTP) 0.37 s^-1
  values for mutant D222A/D327A/K483A, pH 8.8, 30.0 °C: Km(dGTP) 3.7e-07 M, kcat(dGTP) 0.47 s^-1
  values for mutant D222A/D327A/Y567A, pH 8.8, 30.0 °C: Km(dGTP) 2e-07 M, kcat(dGTP) 0.62 s^-1
  values for mutant D222A/D327A/R482A, pH 8.8, 30.0 °C: Km(dGTP) 5.1e-06 M, kcat(dGTP) 0.0053 s^-1
  values for mutant D222A/D327A/K486A, pH 8.8, 30.0 °C: Km(dGTP) 6.6e-06 M, kcat(dGTP) 0.0019 s^-1
  values for mutant D222A/D327A/K560A, pH 8.8, 30.0 °C: Km(dGTP) 5.1e-05 M, kcat(dGTP) 0.17 s^-1
  values for mutant D222A/D327A/N564A, pH 8.8, 30.0 °C: Km(dGTP) 1.7e-06 M, kcat(dGTP) 0.18 s^-1
Bacteriophage RB69: DNA-directed DNA polymerase (EC 2.7.7.7), 43 (Q38087). Source: The activity of selected RB69 DNA polymerase mutants can be restored by manganese ions: the existence of alternative metal ion ligands used during the polymerization cycle (PMID 15157091).
  - forward direction
Escherichia coli: DNA-directed DNA polymerase (EC 2.7.7.7). Source: Efficient and accurate bypass of N2-(1-carboxyethyl)-2'-deoxyguanosine by DinB DNA polymerase in vitro and in vivo (PMID 18562283).
  - forward direction; pH 7.5, 37 °C; concentration(unknown compound) 0.001 mg/ml, Vmax 3.833e-12 ± 3.333e-13 M s^-1, Km(dGTP) 0.000683 ± 6.3e-05 M, concentration(dGTP) 0 to 0.002 M, Vmax/Km(dGTP) 5.6e-09 s^-1, concentration(DNA) 1e-08 M
  - forward direction; pH 7.5, 37 °C; concentration(dGTP) 0 to 0.001 M, Vmax/Km(dGTP) 5.467e-09 s^-1, concentration(DNA) 1e-08 M, Km(dGTP) 0.00149 ± 0.00026 M, concentration(unknown compound) 0.001 mg/ml, Vmax 8.167e-12 ± 1.333e-12 M s^-1
Homo sapiens: DNA nucleotidylexotransferase (EC 2.7.7.31).
  - forward direction; rate law Michaelis-Menten; recombinant; pH 7.2, 35 °C; Km(dGTP) 0.00012 ± 1e-05 M, concentration(unknown compound) 0.04 to 0.1 mg/ml, concentration(DNA) 1e-05 M
  - forward direction; rate law Michaelis-Menten; recombinant; pH 7.2, 35 °C; Km(DNA) 2.07e-06 ± 3.7e-07 M, concentration(dGTP) 0.001 M, concentration(unknown compound) 0.04 to 0.1 mg/ml
Homo sapiens: DNA-directed DNA polymerase (EC 2.7.7.7).
  - forward direction; pH 8, 30 °C; Km(dGTP) 0.0032 ± 0.0001 M, concentration(DNA) 5e-08 M, Vmax 6e-11 ± 1.667e-11 M s^-1, Vmax/Km(dGTP) 1.883e+04 M^-1 s^-1, concentration(unknown compound) 1e-09 M, concentration(dGTP) 0 to 1e-05 M
Homo sapiens: DNA-directed DNA polymerase (EC 2.7.7.7). Source: Structural determinants in human DNA polymerase gamma account for mitochondrial toxicity from nucleoside analogs (PMID 12742017).
  - forward direction; recombinant; pH 7.5, 37 °C; Km(dGTP) 6e-09 M, concentration(dGTP) 1e-09 to 0.003 M, kcat 0.04667 s^-1, concentration(unknown compound) 0.00014 mg/ml
  - forward direction
Human immunodeficiency virus: RNA-directed DNA polymerase (EC 2.7.7.49). Source: Nucleotide specificity of HIV-1 reverse transcriptases with amino acid substitutions affecting Ala-114 (PMID 15548134).
  - forward direction; rate law Michaelis-Menten; recombinant; pH 7, 37 °C; concentration(unknown compound) 1.5e-09 to 8e-09 M, concentration(dGTP) 0.00025 to 0.0075 M, Km(dGTP) 0.000537 ± 7.5e-05 M, kcat 0.02733 ± 0.009333 s^-1, kcat/Km(dGTP) 51.67 M^-1 s^-1, concentration(DNA) 3e-08 M
  - forward direction
Human immunodeficiency virus: RNA-directed DNA polymerase (EC 2.7.7.49), gag-pol (P03366). Source: Dioxolane Guanosine 5'-Triphosphate, an Alternative Substrate Inhibitor of Wild-type and Mutant HIV-1 Reverse Transcriptase (PMID 12651859).
  - forward direction; rate law Michaelis-Menten; recombinant; pH 7.8, 37 °C; kcat/Km(dGTP) 1.867e+05 M^-1 s^-1, concentration(DNA) 0.012 mg/ml, kcat 0.2117 ± 0.01833 s^-1, Km(dGTP) 1.14e-06 ± 2.5e-07 M
  - forward direction
  - forward direction; inhibited by (-)-beta-D-Dioxolane guanosine 5'-triphosphate; rate law Inhibition; recombinant; pH 7.8, 37 °C; concentration(DNA) 0.012 mg/ml, Ki((-)-beta-D-Dioxolane guanosine 5'-triphosphate) 5e-08 ± 7e-09 M
  - forward direction; inhibited by (-)-beta-D-Dioxolane guanosine 5'-triphosphate
Saccharomyces cerevisiae: DNA-directed DNA polymerase (EC 2.7.7.7).
  - forward direction; rate law Michaelis-Menten; recombinant; pH 7.5, 30 °C; unknown(dGTP) 2.1e-05, Km(dGTP) 0.000543 ± 4.2e-05 M, concentration(dGTP) 0 to 0.002 M
  - forward direction; rate law Michaelis-Menten; recombinant; pH 7.5, 30 °C; concentration(dGTP) 0 to 0.002 M, Km(dGTP) 1.1e-07 ± 8e-09 M, unknown(dGTP) 1
  - forward direction; rate law Michaelis-Menten; recombinant; pH 7.5, 30 °C; concentration(dGTP) 0 to 0.002 M, Km(dGTP) 0.000344 ± 2.4e-05 M, unknown(dGTP) 0.0001

Reaction: dGTP + DNA <-> Diphosphate + DNA (SABIO-RK)